Repurposing ketoconazole as an exosome directed adjunct to sunitinib in treating renal cell carcinoma
Repurposing ketoconazole as an exosome directed adjunct to sunitinib in treating renal cell carcinoma. Jacob W. Greenberg, et al. Sci Rep. 2021;11:10200. PMC8119955, F6

Illustrative diagram for exosome-mediated transfer of therapeutic resistance in the RCC microenvironment by the clinically approved KTZ. Exosome act as intercellular messengers that give the ability to communicate between both cells of the same type and other cell types. The exosome cargoes contain nucleic acids (miRNAs, DNAs, and RNAs), proteins (cytoplasmic proteins, tetraspanins, and membrane receptors), and lipids (ceramides, and cholesterol). The exosomes secreted from cancer cells can affect the local tumor microenvironment, alter the extracellular matrix, and enhance the drug resistance, cancer cell growth, metastasis, and immune escape. The initial steps of this process are usually modulated by the endosomal sorting complex required for transport (ESCRT) dependent or ESCRT independent pathway, and then the mechanisms involved in the release of exosomes are also regulated by other protein families, such as Rab GTPases such as Rab27a and Rab27b. The inhibition of ERK1/2 pathway by KTZ leads to transcriptional downregulation of Alix, nSMase, and Rab27a. A inhibition of exosome biogenesis and secretion relative proteins, and the inhibition of cyclin D1 by KTZ are decreased the tumor growth of RCC as well as sunitinib resistant cancer cells. (EE) early endosome; (LE), late endosome; (MVB), multivesicular bodies; (ESCRT), endosomal sorting complex required for transport.
